Reaction: C90 Medium chain length phenyl Polyhydroxyalkanoate (MNXM1092057) + CoA (MNXM727276) = Pre existent Polyhydroxyalkanoate granule (MNXM1092425) + 3 Hydroxyphenylnonanoyl CoA (MNXM1092460)
Not balanced or not checked.
Compounds:
- C90 Medium chain length phenyl Polyhydroxyalkanoate (MNXM1092057; biggM:C90pPHA)
- CoA (MNXM727276; chebi:57287), C21H32N7O16P3S, charge -4, SMILES CC(C)(COP(=O)([O-])OP(=O)([O-])OC[C@H]1O[C@@H](N2C=NC3=C2N=CN=C3N)[C@H](O)[C@@H]1OP(=O)([O-])[O-])[C@@H](O)C(=O)NCCC(=O)NCCS
- Pre existent Polyhydroxyalkanoate granule (MNXM1092425; biggM:PHAg)
- 3 Hydroxyphenylnonanoyl CoA (MNXM1092460; biggM:R_3hpnonacoa)

The same reaction in each source database:
- BiGG: Coenzyme A + C90 Medium chain length phenyl Polyhydroxyalkanoate = Pre existent Polyhydroxyalkanoate granule + 3 Hydroxyphenylnonanoyl CoA

Names: Poly 3 hydroxyalkanoate polymerase R 3 Hydroxyphenylnonanoyl CoA

Source identifiers: BiGG PHAPCP90
MetaNetX MNXR160627
